Relations of Homo sapiens SCGB2B2 in Comparative Toxicogenomics Database, through Pathway Commons

SCGB2B2 is affected by N(alpha)-methyl-L-tryptophan [PMID 31054353]; benzo[a]pyrene [PMID 27901495]; nickel atom [PMID 25583101].